Subunit: RIOX1
Organism: Homo sapiens

Complexes listed under this subunit:
- RIOX1 x4 [PDB; PDB:4diq, PDB:4y33, PDB:4e4h, PDB:4cck, PDB:4ccj, PDB:4y4r]